Organism: Prochlorococcus marinus (strain MIT 9313)

Sub-pathway: dimethylallyl diphosphate from (2E)-4-hydroxy-3-methylbutenyl diphosphate
Step 1 of 1: 4-hydroxy-3-methylbut-2-enyl diphosphate reductase, gene ispH (PMT_1854), UniProt Q7V4T7, EC 1.17.7.4
  isopentenyl diphosphate + 2 oxidized [2Fe-2S]-[ferredoxin] + H2O = (2E)-4-hydroxy-3-methylbut-2-enyl diphosphate + 2 reduced [2Fe-2S]-[ferredoxin] + 2 H(+) [RHEA:24488]
  dimethylallyl diphosphate + 2 oxidized [2Fe-2S]-[ferredoxin] + H2O = (2E)-4-hydroxy-3-methylbut-2-enyl diphosphate + 2 reduced [2Fe-2S]-[ferredoxin] + 2 H(+) [RHEA:24825]
  Cofactors: [4Fe-4S] cluster
  Function: Catalyzes the conversion of 1-hydroxy-2-methyl-2-(E)-butenyl 4-diphosphate (HMBPP) into a mixture of isopentenyl diphosphate (IPP) and dimethylallyl diphosphate (DMAPP). Acts in the terminal step of the DOXP/MEP pathway for isoprenoid precursor biosynthesis.
  Evidence for the pathway: by sequence model

Pathway: dimethylallyl diphosphate biosynthesis (isoprenoid biosynthesis) in Prochlorococcus marinus (strain MIT 9313).
